Source: MetaCyc pathway diagram

Processes:
1. a [DsrE protein] persulfide + a [DsrC protein]-dithiol => a [DsrC]-S-sulfanyl-L-cysteine + a [DsrE protein]-L-cysteine
   catalysed by: DsrC
2. a [DsrE protein]-L-cysteine + a [TusA sulfur-carrier protein]-S-sulfanyl-L-cysteine => a [DsrE protein] persulfide + a [TusA]-L-cysteine
   catalysed by: DsrEFH hexamer (DsrH, DsrE, DsrF)
3. a thiol + intracellular S0 => intracellular S0 + a perthiol
4. a perthiol + a [Rhd protein]-L-cysteine => a [Rhd protein] persulfide + a thiol
   catalysed by: Rhd
5. a [TusA]-L-cysteine + a [Rhd protein] persulfide => a [TusA sulfur-carrier protein]-S-sulfanyl-L-cysteine + a [Rhd protein]-L-cysteine
   catalysed by: TusA
6. 3 H2O + a [DsrC]-S-sulfanyl-L-cysteine + 3 A => 3 A(H2) + H+ + a [DsrC]-S-sulfo-L-cysteine
7. a [DsrC]-S-sulfo-L-cysteine => a [DsrC protein] with an intramolecular disulfide bond + sulfite + H+
8. a [DsrC protein]-dithiol + A => A(H2) + a [DsrC protein] with an intramolecular disulfide bond
   catalysed by: DsrK

The pathway described above is: sulfur oxidation IV (intracellular sulfur)

Identifier: PWY-6675
